Ctla4
Organism: Mus musculus
Protein name: Cytotoxic T-lymphocyte protein 4

Ligands in cell-cell communication lists:
1. Cd80 (T-lymphocyte activation antigen CD80): listed by CellChatDB v2, ConnectomeDB2025, LIANA mouse consensus, NicheNet v1; CD80 signalling; cell-cell contact; inferred from the human pair; PMID 23954143, 17953528
2. Cd86 (T-lymphocyte activation antigen CD86): listed by CellChatDB v2, ConnectomeDB2025, LIANA mouse consensus, NicheNet v1; CD86 signalling; cell-cell contact; inferred from the human pair; PMID 23954143, 35999394
3. Icosl: listed by CellChatDB v2, ConnectomeDB2025, LIANA mouse consensus, NicheNet v1; ICOS signalling; cell-cell contact; KEGG: mmu04514; inferred from the human pair; PMID 21530327
4. Cd28 (T-cell-specific surface glycoprotein CD28): listed by NicheNet v1; predicted
5. Rgmb (Repulsive guidance molecule B): listed by ConnectomeDB2025; inferred from the human pair; PMID 31061392